Curated chemical-gene interactions, Comparative Toxicogenomics Database
Organism: Rattus norvegicus

Interactions in context:
- the compound inhibits the reaction [Rotenone results in increased expression of CD68 protein] (PMID 17356569)
- the compound inhibits the reaction [Isoproterenol results in increased expression of EDN1 mRNA] (PMID 27890915)
- the compound inhibits the reaction [Isoproterenol results in increased expression of EDN1 protein] (PMID 27890915)
- 5-hydroxydecanoic acid inhibits the reaction [the compound inhibits the reaction [Rotenone results in increased activity of NOS2 protein]] (PMID 15795934, 15927086)
- 5-hydroxydecanoic acid inhibits the reaction [the compound inhibits the reaction [Rotenone results in increased expression of NOS2 mRNA]] (PMID 15795934, 15927086)
- the compound inhibits the reaction [Isoproterenol results in increased expression of NOS2 mRNA] (PMID 27890915)
- the compound inhibits the reaction [Rotenone results in increased activity of NOS2 protein] (PMID 15795934, 15927086)
- the compound inhibits the reaction [Rotenone results in increased expression of NOS2 mRNA] (PMID 15795934, 15927086)
- the compound inhibits the reaction [Isoproterenol results in decreased expression of NOS3 mRNA] (PMID 27890915)
- the compound inhibits the reaction [Isoproterenol results in increased expression of NPPB mRNA] (PMID 27890915)
- the compound inhibits the reaction [Isoproterenol results in increased expression of NPPB protein] (PMID 27890915)
- the compound inhibits the reaction [Rotenone results in increased expression of PTGS2 mRNA] (PMID 17356569)
- 5-hydroxydecanoic acid inhibits the reaction [the compound inhibits the reaction [1-Methyl-4-phenylpyridinium results in increased secretion of TNF protein]] (PMID 18700057)
- 5-hydroxydecanoic acid inhibits the reaction [the compound inhibits the reaction [Rotenone results in increased expression of TNF protein]] (PMID 17356569)
- the compound inhibits the reaction [1-Methyl-4-phenylpyridinium results in increased secretion of TNF protein] (PMID 18700057)
- the compound inhibits the reaction [Rotenone results in increased expression of TNF mRNA] (PMID 17356569)
- the compound inhibits the reaction [Rotenone results in increased expression of TNF protein] (PMID 17356569)

Effects on cell and tissue processes:
- 5-hydroxydecanoic acid inhibits the reaction [the compound inhibits the reaction [1-Methyl-4-phenylpyridinium results in increased astrocyte activation]], in Mesencephalon, Cells, Cultured (PMID 18700057)
- the compound inhibits the reaction [1-Methyl-4-phenylpyridinium results in increased astrocyte activation], in Pars Compacta (PMID 18700057)
- the compound inhibits the reaction [1-Methyl-4-phenylpyridinium results in increased astrocyte activation], in Mesencephalon, Cells, Cultured (PMID 18700057)
- the compound inhibits the reaction [1-Methyl-4-phenylpyridinium results in increased cell population proliferation], in Pars Compacta, Microglia (PMID 18700057)

Compound: N-(1-methylethyl)-1,1,2-trimethylpropylamine (MeSH C502260)
